GAD2
Type: protein
Organism: Homo sapiens
Identifier: Q05329
Protein name: Glutamate decarboxylase 2

Curated causal relations that act on it:
1. PKC (protein family: PRKCG, PRKCB, PRKCA, PRKCH, PRKCI, PRKCE, PRKCQ, PRKCZ, PRKCD) up-regulates the activity of GAD2 by phosphorylation.
  Evidence (PMID 15147202; Homo sapiens, brain): Here, we report the effect of phosphorylation on the two well-defined GAD isoforms, namely, GAD65 and GAD67, using highly purified preparations of recombinant human brain GAD65 and GAD67. GAD65 was activated by phosphorylation, while GAD67 was inhibited by phosphorylation.We further demonstrate that protein kinase A (PKA) and protein kinase C isoform epsilon are the protein kinases responsible for phosphorylation and regulation of GAD67 and GAD65, respectively.